# small toxic protein IbsB
KEGG ortholog K19150
Symbol: ibsB

Genes in model organisms
Escherichia coli K-12 MG1655: ibsB
